Organism: Pseudomonas aeruginosa PAO1
Location: Cytoplasmic
General function: regulation of transcription, DNA-templated
Specific function: sequence-specific DNA binding transcription factor activity

Gene Ontology
Function: sequence-specific DNA binding transcription factor activity
Process: regulation of transcription, DNA-templated

Protein: probable transcriptional regulator vanR transcriptional regulator (PA4906); also called vanR